lbr (ZFIN:ZDB-GENE-030804-11)
GO-CAM causal activity model. Organism: Danio rerio.

Annotated activities:
- lbr acts causally upstream of or within cell migration involved in gastrulation [mutant phenotype: PMID 16759737]
Other statements:
- lbr (located in nuclear inner membrane) [direct assay: PMID 16759737]